a long-chain fatty acyl-[(phenol)carboxyphthiodiolenone synthase] (cpd43063) in ModelSEED biochemistry

Formed in:
- ATP + Carboxylic acid + holo-[(phenol)carboxyphthiodiolenone synthase] <=> PPi + AMP + a long-chain fatty acyl-[(phenol)carboxyphthiodiolenone synthase] (rxn55729)
- 5'-Acylphosphoadenosine + holo-[(phenol)carboxyphthiodiolenone synthase] <=> AMP + H+ + a long-chain fatty acyl-[(phenol)carboxyphthiodiolenone synthase] (rxn55730)